Relations of Homo sapiens VNN1 in Recon X, through Pathway Commons
These relations were computed from reaction records, so a cited paper may support only one of the underlying steps.

VNN1 catalyses a step that follows the step catalysed by ACAA1 [PMID 3597357, 4062874, 10453733, 10502673, 11047755]; ACAA2 [PMID 3597357, 4062874, 10453733, 10502673, 11047755]; CFAP410 [PMID 340460, 2115809, 2923620, 3338458, 8401296, 8549872 and 7 more]; COX4I1 [PMID 10453733, 10869362, 11047755, 12241082]; COX4I2 [PMID 10453733, 10869362, 11047755, 12241082]; COX5A [PMID 10453733, 10869362, 11047755, 12241082]; COX5B [PMID 10453733, 10869362, 11047755, 12241082]; COX6A1 [PMID 10453733, 10869362, 11047755, 12241082]; COX6A2 [PMID 10453733, 10869362, 11047755, 12241082]; COX6B1 [PMID 10453733, 10869362, 11047755, 12241082]; COX6B2 [PMID 10453733, 10869362, 11047755, 12241082]; COX6C [PMID 10453733, 10869362, 11047755, 12241082]; COX7A1 [PMID 10453733, 10869362, 11047755, 12241082]; COX7A2 [PMID 10453733, 10869362, 11047755, 12241082]; COX7A2L [PMID 10453733, 10869362, 11047755, 12241082]; COX7B [PMID 10453733, 10869362, 11047755, 12241082]; COX7B2 [PMID 10453733, 10869362, 11047755, 12241082]; COX7C [PMID 10453733, 10869362, 11047755, 12241082]; COX8A [PMID 10453733, 10869362, 11047755, 12241082]; COX8C [PMID 10453733, 10869362, 11047755, 12241082]; CYC1 [PMID 10453733, 11047755]; DHODH [PMID 9693067, 10453733, 10727948, 11047755]; ENTPD1 [PMID 3081514, 10453733, 11047755]; ENTPD3 [PMID 3081514, 10453733, 11047755]; ENTPD8 [PMID 3081514, 10453733, 11047755].
VNN1 catalyses a step that follows the step catalysed by ETFDH [PMID 10444348, 10453733, 11047755, 12049629]; GCDH [PMID 10567687, 11491533, 13163064]; HADHB [PMID 3597357, 4062874, 10453733, 10502673, 11047755]; LEFTY1 [PMID 3597357, 9214289, 10453733, 11047755]; MARK1 [PMID 340460, 2115809, 2923620, 3338458, 8401296, 8549872 and 7 more]; MYO5B [PMID 3597357, 4062874, 10453733, 10502673, 11047755]; NDUFA1 [PMID 7180843, 10453733, 11047755, 19185523, 19185524]; NDUFA10 [PMID 7180843, 10453733, 11047755, 19185523, 19185524]; NDUFA11 [PMID 7180843, 10453733, 11047755, 19185523, 19185524]; NDUFA12 [PMID 7180843, 10453733, 11047755, 19185523, 19185524]; NDUFA13 [PMID 7180843, 10453733, 11047755, 19185523, 19185524]; NDUFA2 [PMID 7180843, 10453733, 11047755, 19185523, 19185524]; NDUFA3 [PMID 7180843, 10453733, 11047755, 19185523, 19185524]; NDUFA4 [PMID 7180843, 10453733, 11047755, 19185523, 19185524]; NDUFA5 [PMID 7180843, 10453733, 11047755, 19185523, 19185524]; NDUFA6 [PMID 7180843, 10453733, 11047755, 19185523, 19185524]; NDUFA7 [PMID 7180843, 10453733, 11047755, 19185523, 19185524]; NDUFA8 [PMID 7180843, 10453733, 11047755, 19185523, 19185524]; NDUFA9 [PMID 7180843, 10453733, 11047755, 19185523, 19185524]; NDUFAB1 [PMID 7180843, 10453733, 11047755, 19185523, 19185524]; NDUFB1 [PMID 7180843, 10453733, 11047755, 19185523, 19185524]; NDUFB10 [PMID 7180843, 10453733, 11047755, 19185523, 19185524]; NDUFB2 [PMID 7180843, 10453733, 11047755, 19185523, 19185524]; NDUFB3 [PMID 7180843, 10453733, 11047755, 19185523, 19185524]; NDUFB4 [PMID 7180843, 10453733, 11047755, 19185523, 19185524].
VNN1 catalyses a step that follows the step catalysed by NDUFB5 [PMID 7180843, 10453733, 11047755, 19185523, 19185524]; NDUFB6 [PMID 7180843, 10453733, 11047755, 19185523, 19185524]; NDUFB7 [PMID 7180843, 10453733, 11047755, 19185523, 19185524]; NDUFB8 [PMID 7180843, 10453733, 11047755, 19185523, 19185524]; NDUFB9 [PMID 7180843, 10453733, 11047755, 19185523, 19185524]; NDUFC1 [PMID 7180843, 10453733, 11047755, 19185523, 19185524]; NDUFC2 [PMID 7180843, 10453733, 11047755, 19185523, 19185524]; NDUFS1 [PMID 7180843, 10453733, 11047755, 19185523, 19185524]; NDUFS2 [PMID 7180843, 10453733, 11047755, 19185523, 19185524]; NDUFS3 [PMID 7180843, 10453733, 11047755, 19185523, 19185524]; NDUFS4 [PMID 7180843, 10453733, 11047755, 19185523, 19185524]; NDUFS5 [PMID 7180843, 10453733, 11047755, 19185523, 19185524]; NDUFS6 [PMID 7180843, 10453733, 11047755, 19185523, 19185524]; NDUFS7 [PMID 7180843, 10453733, 11047755, 19185523, 19185524]; NDUFS8 [PMID 7180843, 10453733, 11047755, 19185523, 19185524]; NDUFV1 [PMID 7180843, 10453733, 11047755, 19185523, 19185524]; NDUFV2 [PMID 7180843, 10453733, 11047755, 19185523, 19185524]; NDUFV3 [PMID 7180843, 10453733, 11047755, 19185523, 19185524]; PFKL [PMID 340460, 2115809, 2923620, 3338458, 8401296, 8549872 and 7 more]; PFKM [PMID 340460, 2115809, 2923620, 3338458, 8401296, 8549872 and 7 more]; PFKP [PMID 340460, 2115809, 2923620, 3338458, 8401296, 8549872 and 7 more]; PYCR1 [PMID 3597357, 9214289, 10453733, 11047755]; PYCR2 [PMID 3597357, 9214289, 10453733, 11047755]; PYCR3 [PMID 3597357, 9214289, 10453733, 11047755]; SGPL1 [PMID 10567687, 11491533, 13163064, 15105273, 15659606].
VNN1 catalyses a step that follows the step catalysed by TUSC3 [PMID 7180843, 10453733, 11047755, 19185523, 19185524]; UQCR10 [PMID 10453733, 11047755]; UQCR11 [PMID 10453733, 11047755]; UQCRB [PMID 10453733, 11047755]; UQCRC1 [PMID 10453733, 11047755]; UQCRC2 [PMID 10453733, 11047755]; UQCRFS1 [PMID 10453733, 11047755]; UQCRH [PMID 10453733, 11047755]; UQCRQ [PMID 10453733, 11047755].
VNN1 catalyses a step that precedes the step catalysed by ACAA1 [PMID 3597357, 4062874, 10453733, 10502673, 11047755]; ACAA2 [PMID 3597357, 4062874, 10453733, 10502673, 11047755]; CFAP410 [PMID 340460, 2115809, 2923620, 3338458, 8401296, 8549872 and 7 more]; COX4I1 [PMID 10453733, 10869362, 11047755, 12241082]; COX4I2 [PMID 10453733, 10869362, 11047755, 12241082]; COX5A [PMID 10453733, 10869362, 11047755, 12241082]; COX5B [PMID 10453733, 10869362, 11047755, 12241082]; COX6A1 [PMID 10453733, 10869362, 11047755, 12241082]; COX6A2 [PMID 10453733, 10869362, 11047755, 12241082]; COX6B1 [PMID 10453733, 10869362, 11047755, 12241082]; COX6B2 [PMID 10453733, 10869362, 11047755, 12241082]; COX6C [PMID 10453733, 10869362, 11047755, 12241082]; COX7A1 [PMID 10453733, 10869362, 11047755, 12241082]; COX7A2 [PMID 10453733, 10869362, 11047755, 12241082]; COX7A2L [PMID 10453733, 10869362, 11047755, 12241082]; COX7B [PMID 10453733, 10869362, 11047755, 12241082]; COX7B2 [PMID 10453733, 10869362, 11047755, 12241082]; COX7C [PMID 10453733, 10869362, 11047755, 12241082]; COX8A [PMID 10453733, 10869362, 11047755, 12241082]; COX8C [PMID 10453733, 10869362, 11047755, 12241082]; CYC1 [PMID 10453733, 11047755]; DHODH [PMID 9693067, 10453733, 10727948, 11047755]; ENTPD1 [PMID 3081514, 10453733, 11047755]; ENTPD3 [PMID 3081514, 10453733, 11047755]; ENTPD8 [PMID 3081514, 10453733, 11047755].
VNN1 catalyses a step that precedes the step catalysed by ETFDH [PMID 10444348, 10453733, 11047755, 12049629]; HADHB [PMID 3597357, 4062874, 10453733, 10502673, 11047755]; HMGCR [PMID 3657558, 10567687, 11491533, 17153586, 17581819]; LEFTY1 [PMID 3597357, 9214289, 10453733, 11047755]; MARK1 [PMID 340460, 2115809, 2923620, 3338458, 8401296, 8549872 and 7 more]; MYO5B [PMID 3597357, 4062874, 10453733, 10502673, 11047755]; NDUFA1 [PMID 7180843, 10453733, 11047755, 19185523, 19185524]; NDUFA10 [PMID 7180843, 10453733, 11047755, 19185523, 19185524]; NDUFA11 [PMID 7180843, 10453733, 11047755, 19185523, 19185524]; NDUFA12 [PMID 7180843, 10453733, 11047755, 19185523, 19185524]; NDUFA13 [PMID 7180843, 10453733, 11047755, 19185523, 19185524]; NDUFA2 [PMID 7180843, 10453733, 11047755, 19185523, 19185524]; NDUFA3 [PMID 7180843, 10453733, 11047755, 19185523, 19185524]; NDUFA4 [PMID 7180843, 10453733, 11047755, 19185523, 19185524]; NDUFA5 [PMID 7180843, 10453733, 11047755, 19185523, 19185524]; NDUFA6 [PMID 7180843, 10453733, 11047755, 19185523, 19185524]; NDUFA7 [PMID 7180843, 10453733, 11047755, 19185523, 19185524]; NDUFA8 [PMID 7180843, 10453733, 11047755, 19185523, 19185524]; NDUFA9 [PMID 7180843, 10453733, 11047755, 19185523, 19185524]; NDUFAB1 [PMID 7180843, 10453733, 11047755, 19185523, 19185524]; NDUFB1 [PMID 7180843, 10453733, 11047755, 19185523, 19185524]; NDUFB10 [PMID 7180843, 10453733, 11047755, 19185523, 19185524]; NDUFB2 [PMID 7180843, 10453733, 11047755, 19185523, 19185524]; NDUFB3 [PMID 7180843, 10453733, 11047755, 19185523, 19185524]; NDUFB4 [PMID 7180843, 10453733, 11047755, 19185523, 19185524].
VNN1 catalyses a step that precedes the step catalysed by NDUFB5 [PMID 7180843, 10453733, 11047755, 19185523, 19185524]; NDUFB6 [PMID 7180843, 10453733, 11047755, 19185523, 19185524]; NDUFB7 [PMID 7180843, 10453733, 11047755, 19185523, 19185524]; NDUFB8 [PMID 7180843, 10453733, 11047755, 19185523, 19185524]; NDUFB9 [PMID 7180843, 10453733, 11047755, 19185523, 19185524]; NDUFC1 [PMID 7180843, 10453733, 11047755, 19185523, 19185524]; NDUFC2 [PMID 7180843, 10453733, 11047755, 19185523, 19185524]; NDUFS1 [PMID 7180843, 10453733, 11047755, 19185523, 19185524]; NDUFS2 [PMID 7180843, 10453733, 11047755, 19185523, 19185524]; NDUFS3 [PMID 7180843, 10453733, 11047755, 19185523, 19185524]; NDUFS4 [PMID 7180843, 10453733, 11047755, 19185523, 19185524]; NDUFS5 [PMID 7180843, 10453733, 11047755, 19185523, 19185524]; NDUFS6 [PMID 7180843, 10453733, 11047755, 19185523, 19185524]; NDUFS7 [PMID 7180843, 10453733, 11047755, 19185523, 19185524]; NDUFS8 [PMID 7180843, 10453733, 11047755, 19185523, 19185524]; NDUFV1 [PMID 7180843, 10453733, 11047755, 19185523, 19185524]; NDUFV2 [PMID 7180843, 10453733, 11047755, 19185523, 19185524]; NDUFV3 [PMID 7180843, 10453733, 11047755, 19185523, 19185524]; PANK1 [PMID 10567687, 11491533, 17631502]; PANK2 [PMID 10567687, 11491533]; PANK3 [PMID 10567687, 11491533, 17631502]; PANK4 [PMID 10567687, 11491533]; PFKL [PMID 340460, 2115809, 2923620, 3338458, 8401296, 8549872 and 7 more]; PFKM [PMID 340460, 2115809, 2923620, 3338458, 8401296, 8549872 and 7 more]; PFKP [PMID 340460, 2115809, 2923620, 3338458, 8401296, 8549872 and 7 more].
VNN1 catalyses a step that precedes the step catalysed by PYCR1 [PMID 3597357, 9214289, 10453733, 11047755]; PYCR2 [PMID 3597357, 9214289, 10453733, 11047755]; PYCR3 [PMID 3597357, 9214289, 10453733, 11047755]; TUSC3 [PMID 7180843, 10453733, 11047755, 19185523, 19185524]; UQCR10 [PMID 10453733, 11047755]; UQCR11 [PMID 10453733, 11047755]; UQCRB [PMID 10453733, 11047755]; UQCRC1 [PMID 10453733, 11047755]; UQCRC2 [PMID 10453733, 11047755]; UQCRFS1 [PMID 10453733, 11047755]; UQCRH [PMID 10453733, 11047755]; UQCRQ [PMID 10453733, 11047755].
VNN1 controls consumption of ferricytochrome c [PMID 10453733, 11047755]; pantetheine [PMID 8934567, 10567687, 11491533, 22155241, 25478849, 32234503]; ubiquinol-10 [PMID 10453733, 11047755].
VNN1 controls production of coenzyme Q10 [PMID 10453733, 11047755]; cysteaminium [PMID 8934567, 10567687, 11491533, 22155241, 25478849, 32234503]; ferrocytochrome c [PMID 10453733, 11047755]; pantothenic acid [PMID 10567687, 11491533].
VNN1 is in a complex with VNN2; VNN3P.